Relations of Homo sapiens PAK3 in Comparative Toxicogenomics Database, through Pathway Commons
Pathway Commons computed the links between genes from records about chemicals. Many just mean that two genes share a chemical or a treatment in the cited papers.

PAK3 has its expression controlled by NOG [PMID 27188386]; TGFB1 [PMID 30165855].
PAK3 is affected by 17beta-estradiol [PMID 30165855]; 2,3-dimethoxynaphthalene-1,4-dione [PMID 19031421]; 2-palmitoylglycerol [PMID 37199045]; Arsenic Trioxide [PMID 15894607]; CGP 52608 [PMID 28238834]; S-(1,2-dichlorovinyl)-L-cysteine [PMID 35811015]; aflatoxin B1 [PMID 27153756]; all-trans-retinoic acid [PMID 15894607, 21934132]; asbestos [PMID 22076105]; benzo[a]pyrene [PMID 27901495]; cadmium atom [PMID 19031421]; carbamazepine [PMID 25979313]; casticin [PMID 27862857]; copper(II) sulfate [PMID 19549813]; coumarin [PMID 35688186]; dorsomorphin [PMID 27188386]; levonorgestrel [PMID 19074003]; lipopolysaccharide [PMID 35811015]; nickel atom [PMID 19031421, 25583101]; panobinostat [PMID 26272509, 27188386]; phenylmercury acetate [PMID 26272509, 27188386]; phorbol 13-acetate 12-myristate [PMID 19031421]; potassium chromate [PMID 22714537]; sodium arsenite [PMID 28589171, 34032870, 35314868, 36209798]; testosterone undecanoate [PMID 19074003].
PAK3 is affected by tetrachloroethene [PMID 19031421]; trichostatin A [PMID 24935251, 26272509, 27188386]; valproic acid [PMID 23179753, 24935251, 25979313, 27188386].
PAK3 is in a complex with RORA.